Relations of Homo sapiens CCNO in Comparative Toxicogenomics Database, through Pathway Commons
This database curates links between chemicals and genes. Its gene-to-gene pairs are inferred by rule, often only because both genes are linked to the same chemical, so the cited papers may not show a direct effect.

CCNO has its expression controlled by PPARA [PMID 19710929].
CCNO is affected by 2,2',4,4'-Tetrabromodiphenyl ether [PMID 19095052]; 5-aza-2'-deoxycytidine [PMID 23300844]; Arsenic [PMID 21291286]; N(alpha)-methyl-L-tryptophan [PMID 31054353]; Resveratrol [PMID 23557933]; S-(1,2-dichlorovinyl)-L-cysteine [PMID 35811015]; all-trans-retinoic acid [PMID 23830798]; benzo[a]pyrene [PMID 19770486, 21569818, 25908611, 27901495, 32234424, 32417428]; cisplatin [PMID 23300844]; copper(II) sulfate [PMID 19549813]; cyclosporin A [PMID 20106945]; folic acid [PMID 21867686]; fonofos [PMID 22847954]; hydrogen peroxide [PMID 22539617]; methylmercury chloride [PMID 34089799]; paracetamol [PMID 26690555]; parathion [PMID 22847954]; pirinixic acid [PMID 19710929]; potassium bromate [PMID 22539617]; silicon dioxide [PMID 25895662]; sodium arsenite [PMID 34032870]; terbufos [PMID 22847954]; valproic acid [PMID 25979313].